# ifkA

Organism: Dictyostelium discoideum
Source: Gene Ontology annotations (dictyBase)

Targets (1):
- eIF2s1 (Q869N9), eIF-2 alpha: target of eukaryotic translation initiation factor 2alpha kinase activity, mutant phenotype, during or as part of cellular response to starvation, PMID 12697064

Regulator gene: DDB_G0272837, GCN2 subfamily protein kinase
